MNXR117064: isoflavone 2'-hydroxylase

Reaction: (R)-Dihydrodaidzein + a reduced flavin + O2 = (3R)-2'-hydroxydihydrodaidzein + an oxidized flavin + H2O
Not balanced or not checked.
EC numbers: 1.14.14.90 (isoflavone 2'-hydroxylase)

The same reaction in each source database:
- MetaCyc RXN-11641: (R)-dihydrodaidzein + a reduced [NADPH-hemoprotein reductase] + dioxygen => (3R)-2'-hydroxydihydrodaidzein + an oxidized [NADPH-hemoprotein reductase] + H2O
